Curated chemical-gene interactions, Comparative Toxicogenomics Database
Organism: Danio rerio

Interactions in context:
- SLC22A7B.1 protein results in increased transport of the compound (PMID 29030288)
- SLC22A7B.3 protein results in increased transport of the compound (PMID 29030288)

Compound: 6-carboxyfluorescein (MeSH C024098)
